# cortisone
Type: chemical
Organism: Homo sapiens
Identifier: CHEBI:16962

Targets:
- cortisone (chemical) up-regulates NR3C1 by chemical activation. PMID 14817168